Dextromethorphan
organism not stated, Comparative Toxicogenomics Database, MeSH D003915

Dextromethorphan binds to protein:
- SIGMAR1 (PMID 10064839)

Interactions in context:
- CYP2D6 protein results in increased metabolism of Dextromethorphan (PMID 16089243, 21606622)
- [CYP2D6 protein results in increased metabolism of Dextromethorphan] which results in increased chemical synthesis of Dextrorphan (PMID 21606622)
- CYP3A4 protein results in increased metabolism of Dextromethorphan (PMID 21606622)
- [CYP3A4 protein results in increased metabolism of Dextromethorphan] which results in increased chemical synthesis of 3-methoxymorphinan (PMID 21606622)
- Dextromethorphan binds to and results in increased activity of SIGMAR1 protein (PMID 18500357)
